1,1-dichloro-2,2-bis(4'-chlorophenyl)ethane chloride-lyase
KEGG reaction R05384

[Equation]
TDE <=> 1-Chloro-2,2-bis(4'-chlorophenyl)ethylene + Hydrochloric acid

[Compounds]
- Hydrochloric acid (C01327, HCl)
- TDE (C06636, C14H10Cl4)
- 1-Chloro-2,2-bis(4'-chlorophenyl)ethylene (C06637, C14H9Cl3)

[Substrate-product pairs]
- TDE / 1-Chloro-2,2-bis(4'-chlorophenyl)ethylene (RC01351)

[Enzymes]
- (EC 4.5.1.-)
